4-HMA-AcmD-Proteins (cpd37162) in ModelSEED biochemistry

formula C22H33N4O10PR2S, charge 0; SMILES *[NH2+][C@@H](COP(=O)([O-])OCC(C)(C)[C@@H](O)C(=O)NCCC(=O)NCCSC(=O)c1ccc(C)c(O)c1N)C(*)=O

Synonyms: a 3-hydroxy-4-methyl-anthranilyl-[AcmD acyl-carrier protein]

MetaCyc 4-HMA-AcmD-Proteins

Formed in:
- ACP + 3-hydroxy-4-methylanthranilyl-adenylate <=> AMP + H+ + 4-HMA-AcmD-Proteins (rxn43383)
Consumed in:
- 2 ATP + L-Valine + L-Threonine + 4-HMA-AcmD-Proteins <=> 2 ADP + 2 Phosphate + 2 H+ + 4-MHA-THR-VAL-AcmD-Proteins (rxn47209)